Target: GluN2B
Class: ligand-gated ion channel
Family: Ionotropic glutamate receptors
Genes: human GRIN2B; mouse Grin2b; rat Grin2b

Ligands:
Endogenous: D-aspartic acid (agonist, non-selective; human; GluN2D > GluN2C = GluN2B > GluN2A)
Endogenous: D-serine (agonist, non-selective; human; GluN2D > GluN2C > GluN2B > GluN2A)
Endogenous: L-aspartic acid (agonist, non-selective; human; GluN2D = GluN2B > GluN2C = GluN2A)
Endogenous: glycine (agonist, non-selective; human; GluN2D > GluN2C > GluN2B > GluN2A)
Approved drug: amantadine (channel blocker, non-selective; human; GluN2C = GluN2D ≥ GluN2B ≥ GluN2A)
Approved drug: ketamine (channel blocker, non-selective; human)
Approved drug: NP10679 (inhibition; pIC50 7.6; human; PMID 34493631)
(+)-HA966 (agonist, partial agonist, non-selective; human; GluN2B > GluN2A)
(RS)-(tetrazol-5-yl)glycine (agonist, full agonist, non-selective; human; GluN2D > GluN2C = GluN2B > GluN2A)
NMDA (agonist, full agonist, non-selective; human; GluN2D > GluN2C > GluN2B > GluN2A)
[3H]glycine (agonist, non-selective; human)
homoquinolinic acid (agonist, full agonist, non-selective; human; GluN2B ≥ GluN2A ≥ GluN2D > GluN2C; partial agonist at GluN2A and GluN2C)
DQP-1105 (allosteric modulator, negative; pIC50 6.9; rat; PMID 21807990)
SAGE-718 (allosteric modulator, positive; pEC50 7.1; human; PMID 35785990)
onfasprodil (allosteric modulator, negative; pIC50 8.1; human)
5,7-dichlorokynurenic acid (antagonist, selective; human)
CGP37849 (antagonist, selective; human)
GV196771A (antagonist, selective; human)
L689560 (antagonist, selective; human)
L701324 (antagonist, selective; human)
LY233053 (antagonist, selective; human)
NVP-AAM077 (antagonist, selective; human; GluN2A > GluN2B (human), but weakly selective for rat GluN2A versus GluN2B; PMID 11909726, 14718249, 16778008, 16452656)
S-deschloroketamine (antagonist; pKd 5.4; human; PMID 34519023)
UBP141 (antagonist, selective; human; GluN2D ≥ GluN2C > GluN2A ≥ GluN2B; PMID 15801853)
[3H]CGP39653 (antagonist, non-selective; human)
[3H]CGP61594 (antagonist, non-selective; human; photoaffinity ligand)
[3H]CGS19755 (antagonist, non-selective; human)
[3H]CPP (antagonist, non-selective; human)
[3H]L689560 (antagonist, non-selective; human)
[3H]MDL105519 (antagonist, non-selective; human)
conantokin-G (antagonist, selective; human; GluN2B > GluN2D = GluN2C = GluN2A)
d-AP5 (antagonist, selective; human)
d-CCPene (antagonist, selective; human; GluN2A = GluN2B > GluN2C = GluN2D)
selfotel (antagonist, selective; human)
Mg2+ (channel blocker, non-selective; human; GluN2A = GluN2B > GluN2C = GluN2D)
N1-dansyl-spermine (channel blocker, non-selective; human; GluN2A = GluN2B >> GluN2C = GluN2D)
[3H]dizocilpine (channel blocker, non-selective; human)
dizocilpine (channel blocker, non-selective; human)
phencyclidine (channel blocker, non-selective; human)